Curated chemical-gene interactions, Comparative Toxicogenomics Database
Organism: Rattus norvegicus

Interactions in context:
- the compound inhibits the reaction [Hydrogen Peroxide results in increased expression of TP53 protein] (PMID 12642403)

Effects on cell and tissue processes:
- Quercetin inhibits the reaction [the compound inhibits the reaction [Hydrogen Peroxide results in increased apoptotic process]], in PC12 Cells (PMID 12642403)
- the compound inhibits the reaction [Hydrogen Peroxide results in increased apoptotic process], in PC12 Cells (PMID 12642403)
- the compound results in increased response to heat, in PC12 Cells (PMID 12642403)

Compound: V 10367 (MeSH C108850)
